Automatic matches of the figure's words to Homo sapiens gene names (unchecked): GLI1, SHH, INSM1, GSK3B

Caption: N-myc amplified NB promotes aggressive tumor growth and correlates with a poor prognosis in patients []. Here, we identified that both the Shh signaling pathway and N-myc activate a novel downstream target gene, INSM1 that is crucial for the stability of N-myc protein accumulation through PI3K/AKT/GSK3β signaling pathways. This positive-feedback loop via the INSM1 expression enhances NB cell invasion and oncogenesis suggesting that the INSM1 NE factor is important in human NB transformation.
Paper: INSM1 increases N-myc stability and oncogenesis via a positive-feedback loop in neuroblastoma. Chiachen Chen, et al. Oncotarget. 2015 Nov 3;6(34):36700-36712. PMC4742205, F7
Pathway figure: INSM1 increases N-myc stability and oncogenesis via a positive-feedback loop in neuroblastoma
